Amino-acid degradation in Mus musculus (Mouse)

Class: Amino-acid degradation

Member: 2-oxoadipate dehydrogenase complex component E1, gene Dhtkd1, UniProt A2ATU0, EC 1.2.4.-
  N(6)-[(R)-lipoyl]-L-lysyl-[protein] + 2-oxoadipate + H(+) => N(6)-[(R)-S(8)-glutaryldihydrolipoyl]-L-lysyl-[protein] + CO2 [RHEA:69576]
  Cofactors: thiamine diphosphate
  Location: Mitochondrion
  Evidence for the pathway: by similarity
Member: Nicotinamide N-methyltransferase, gene Nnmt, UniProt O55239, EC 2.1.1.1
  nicotinamide + S-adenosyl-L-methionine => 1-methylnicotinamide + S-adenosyl-L-homocysteine [RHEA:23884] PMID:26168293, PMID:29483571
  Regulation: Inhibited by 6-methoxynicotinamide (JBSNF-000088).
  Location: Cytoplasm
  Function: Catalyzes the N-methylation of nicotinamide using the universal methyl donor S-adenosyl-L-methionine to form N1-methylnicotinamide and S-adenosyl-L-homocysteine, a predominant nicotinamide/vitamin B3 clearance pathway (PubMed:26168293, PubMed:29483571). Plays a central role in regulating cellular methylation potential, by consuming S-adenosyl-L-methionine and limiting its availability for other methyltransferases (By similarity). Actively mediates genome-wide epigenetic and transcriptional changes through hypomethylation of repressive chromatin marks, such as H3K27me3. In a developmental context, contributes to low levels of the repressive histone marks that characterize pluripotent embryonic stem cell pre-implantation state (By similarity). Acts as a metabolic regulator primarily on white adipose tissue energy expenditure as well as hepatic gluconeogenesis and cholesterol biosynthesis (PubMed:24717514, PubMed:26168293). In white adipocytes, regulates polyamine flux by consuming S-adenosyl-L-methionine which provides for propylamine group in polyamine biosynthesis, whereas by consuming nicotinamide controls NAD(+) levels through the salvage pathway (PubMed:24717514). Via its product N1-methylnicotinamide regulates protein acetylation in hepatocytes, by repressing the ubiquitination and increasing the stability of SIRT1 deacetylase (PubMed:26168293). Can also N-methylate other pyridines structurally related to nicotinamide and play a role in xenobiotic detoxification (By similarity).
  Evidence for the pathway: by similarity
Member: Serine hydroxymethyltransferase, cytosolic, gene Shmt1, UniProt P50431, EC 2.1.2.1
  (6R)-5,10-methylene-5,6,7,8-tetrahydrofolate + glycine + H2O <=> (6S)-5,6,7,8-tetrahydrofolate + L-serine [RHEA:15481]
  L-allo-threonine => acetaldehyde + glycine [RHEA:26209]
  L-threonine => acetaldehyde + glycine [RHEA:19625]
  (3S)-3-hydroxy-N(6),N(6),N(6)-trimethyl-L-lysine => 4-(trimethylamino)butanal + glycine [RHEA:79695]
  L-threo-3-phenylserine => benzaldehyde + glycine [RHEA:21712]
  (6R)-5,10-methenyltetrahydrofolate + H2O => (6S)-5-formyl-5,6,7,8-tetrahydrofolate + H(+) [RHEA:34767]
  Cofactors: pyridoxal 5'-phosphate
  Location: Cytoplasm. Nucleus
  Function: Pyridoxal phosphate (PLP)-dependent enzyme that catalyzes the reversible conversion of serine and tetrahydrofolate (THF) to glycine and 5,10-methylene THF, serving as a critical component of the folate cycle and facilitating one-carbon biosynthetic reactions essential for methionine, purine, and pyrimidine synthesis (By similarity). While its central activity involves serine cleavage, the detailed catalytic mechanisms remain under study, including both retro-aldol cleavage of the PLP-serine C(alpha)-C(beta) bond followed by formaldehyde condensation with THF, and alternative nucleophilic displacement mechanisms of the C(alpha) atom of PLP-serine aldimine involving THF's N5 atom (By similarity). Also catalyzes the cleavage of various 3-hydroxy amino acids, such as L-allo-threonine, L-threonine and 3-phenylserine, forming glycine and the corresponding aldehyde through a retro-aldol process; additionally, it catalyzes the formation of 5-formyltetrahydrofolate from 5,10-methenyltetrahydrofolate. Also functions as a hydroxytrimethyllysine aldolase (HTMLA) catalyzing the second step of the carnitine biosynthesis pathway and exhibits substrate preference with the erythro (S,S) configuration, and more efficiency with L-allo-threonine (By similarity). In the nucleus, first functions as a lamin-binding scaffold protein that is essential for assembling the de novo thymidylate synthesis complex by co-localizing DHFR and TYMS with the nuclear lamina and anchoring the complex to DNA replication sites. Subsequently, provides one-carbon substrates, specifically (6R)-5,10-methylene-5,6,7,8-tetrahydrofolate, in situ for de novo dTMP synthesis to sustain DNA replication and repair during cell proliferation. Importantly, possesses RNA-binding capability, forming complexes that selectively regulate SHMT2 mRNA translation and dynamically modulate cytosolic and mitochondrial serine and glycine concentrations, thus influencing cellular metabolic status (By similarity).
  Evidence for the pathway: by similarity
